CCKAR-HCRTR1 complex
Homo sapiens, CORUM

The orexin (OX1R) and cholecystokinin A (CCK1R) receptors heterodimerize in HEK293 and HT-29 cells, and that peptides corresponding to transmembrane domain 5 of OX1R impaired heterodimer formation. Stimulation of OX1R and CCK1R heterodimers with both orexin-A and CCK decreased the activation of G(alpha)q, G(alpha)i2, G(alpha)12, and G(alpha)13 and the migration of HT-29 cells in comparison with stimulation with orexin-A or CCK alone, but did not alter GPCR interactions with beta-arrestins. These results suggest that OX1R and CCK1R heterodimerization plays an anti-migratory role in human colon cancer cells (PMID: 28288880).

Synonyms: CCK1R-OX1R complex
Functions: G protein-coupled receptor signaling pathway; cholecystokinin signaling pathway
Cell line: HEK293 cells; HT-29 cells
Purification: bioluminescence resonance energy transfer; fluorescent resonance energy transfer
Reference: PMID 28288880

Subunits (2):
- CCKAR (cholecystokinin A receptor): Cholecystokinin receptor type A
- HCRTR1 (hypocretin receptor 1): Orexin/Hypocretin receptor type 1
